Smallbone2013 - Yeast metabolic model with modular rate law, merged with Pritchard 2002 (BioModels BIOMD0000000473): Transport reactions
Organism: Saccharomyces cerevisiae S288C
10 reactions.
The model assigns no subsystems; reactions are grouped by the KEGG pathway of their KEGG reaction, so a group may be only a fragment of its pathway.

Boundary reactions, extracellular, both ways: ammonium; D-glucose; phosphate; sulphate; oxygen.
Boundary reactions, cell, leaves the system: glycerol; acetaldehyde; carbon dioxide; ethanol; succinate.